NADH repair
Source: HumanCyc, through Pathway Commons. Organism: Homo sapiens.
Genes (3): GAPDH, NAXD, NAXE
Small molecules (9): (R)-NADHX(2-); (S)-NADHX(2-); ADP(3-); NADH(2-); ammonium; hydrogenphosphate; hydron; potassium(1+); water
The pairs below are inferred automatically from reactions and complexes. Any citations are for those, not for the pair itself.

Relations between its molecules:
- Each of ammonium, potassium(1+) affects NAXE [PMID 21994945].
- GAPDH catalyses a step that precedes the step catalysed by NAXD, NAXE [PMID 21994945].
- NAXD catalyses a step that precedes the step catalysed by GAPDH [PMID 21994945].
- NAXE catalyses a step that precedes the step catalysed by NAXD [PMID 11991719, 21994945].
- Each of water, NADH(2-) is consumed under control of GAPDH.
- (S)-NADHX(2-) is consumed under control of NAXD [PMID 21994945].
- (R)-NADHX(2-) is consumed under control of NAXE [PMID 21994945].
- Each of water, NADH(2-) is used to produce (R)-NADHX(2-), (S)-NADHX(2-).
- (S)-NADHX(2-) is used to produce ADP(3-), NADH(2-), hydrogenphosphate, hydron.
- (R)-NADHX(2-) is used to produce (S)-NADHX(2-).
- GAPDH controls production of (R)-NADHX(2-), (S)-NADHX(2-).
- NAXD controls production of ADP(3-), NADH(2-), hydrogenphosphate, hydron [PMID 21994945].
- NAXE controls production of (S)-NADHX(2-) [PMID 21994945].
- water reacts with NADH(2-).